L-tryptophan biosynthesis in Salmonella agona (strain SL483)

Class: Amino-acid biosynthesis

Sub-pathway: L-tryptophan from chorismate
Step 5 of 5: Tryptophan synthase alpha chain, gene trpA (SeAg_B1419), UniProt B5F4M3, EC 4.2.1.20
  (1S,2R)-1-C-(indol-3-yl)glycerol 3-phosphate + L-serine = D-glyceraldehyde 3-phosphate + L-tryptophan + H2O [RHEA:10532]
  Function: The alpha subunit is responsible for the aldol cleavage of indoleglycerol phosphate to indole and glyceraldehyde 3-phosphate.
  Evidence for the pathway: by sequence model
Step 5 of 5: Tryptophan synthase beta chain, gene trpB (SeAg_B1420), UniProt B5F4M4, EC 4.2.1.20
  (1S,2R)-1-C-(indol-3-yl)glycerol 3-phosphate + L-serine = D-glyceraldehyde 3-phosphate + L-tryptophan + H2O [RHEA:10532]
  Cofactors: pyridoxal 5'-phosphate
  Evidence for the pathway: by sequence model
